MNXR132775: peroxidase

Reaction: nitrite (MNXM107) + N(alpha)-t-Butoxycarbonyl-L-tryptophanyl-glycineethylester (MNXM168370) + H2O2 (MNXM732620) = nitro compound (MNXM64718) + H2O (WATER)
Not balanced or not checked.
Compounds:
- nitrite (MNXM107; chebi:16301), NO2, charge -1, SMILES O=N[O-]
- N(alpha)-t-Butoxycarbonyl-L-tryptophanyl-glycineethylester (MNXM168370; sabiorkM:18830)
- H2O2 (MNXM732620; chebi:16240), H2O2, charge 0, SMILES [H]OO[H]
- nitro compound (MNXM64718; chebi:35715)
- H2O (WATER; mnx:WATER), H2O, charge 0, SMILES [H]O[H]
EC numbers: 1.11.1.7 (peroxidase)

The same reaction in each source database:
- SABIO-RK 6527: H2O2 + Nitrite + N(alpha)-t-Butoxycarbonyl-L-tryptophanyl-glycineethylester = H2O + Nitro compound
